MNXR184740: reaction in the MetaNetX namespace

Reaction: 2 H(+) + 2 Reduced-ferredoxins + O2 + toluene = benzyl alcohol + 2 Oxidized-ferredoxins + H2O
Mass and charge balanced.
Compounds:
- H(+) (MNXM1; mnx:PROTON), H, charge 1, SMILES [H+]
- Reduced-ferredoxins (MNXM681091; seedM:cpd28082), Fe2S2*8, charge 5, SMILES [*][*][Fe+2]1([*][*])S[Fe+3]([*][*])([*][*])S1
- O2 (MNXM735438; chebi:15379), O2, charge 0, SMILES O=O
- toluene (MNXM889; chebi:17578), C7H8, charge 0, SMILES CC1=CC=CC=C1
- benzyl alcohol (MNXM562; chebi:17987), C7H8O, charge 0, SMILES OCC1=CC=CC=C1
- Oxidized-ferredoxins (MNXM588581; seedM:cpd27757), Fe2S2*8, charge 6, SMILES [*][*][Fe+3]1([*][*])S[Fe+3]([*][*])([*][*])S1
- H2O (WATER; mnx:WATER), H2O, charge 0, SMILES [H]O[H]

The same reaction in each source database:
- ModelSEED rxn42662: O2 + 2 H+ + Toluol + 2 Reduced-ferredoxins = H2O + Phenylcarbinol + 2 Oxidized-ferredoxins
